Pathway: L-arginine degradation via AST pathway
Organism: Photorhabdus laumondii subsp. laumondii (strain DSM 15139 / CIP 105565 / TT01) (Photorhabdus luminescens subsp. laumondii)

Class: Amino-acid degradation

Sub-pathway: L-glutamate and succinate from L-arginine
Step 1 of 5: Arginine N-succinyltransferase, gene astA (plu3109), UniProt Q7N2G8, EC 2.3.1.109
  succinyl-CoA + L-arginine = N(2)-succinyl-L-arginine + CoA + H(+) [RHEA:15185]
  Function: Catalyzes the transfer of succinyl-CoA to arginine to produce N(2)-succinylarginine.
  Evidence for the pathway: by sequence model
Step 2 of 5: N-succinylarginine dihydrolase, gene astB (plu3107), UniProt Q7N2H0, EC 3.5.3.23
  N(2)-succinyl-L-arginine + 2 H2O + 2 H(+) = N(2)-succinyl-L-ornithine + 2 NH4(+) + CO2 [RHEA:19533]
  Function: Catalyzes the hydrolysis of N(2)-succinylarginine into N(2)-succinylornithine, ammonia and CO(2).
  Evidence for the pathway: by sequence model
Step 3 of 5: Succinylornithine transaminase, gene astC (plu3110), UniProt Q7N2G7, EC 2.6.1.81
  N(2)-succinyl-L-ornithine + 2-oxoglutarate = N-succinyl-L-glutamate 5-semialdehyde + L-glutamate [RHEA:16953]
  Cofactors: pyridoxal 5'-phosphate
  Function: Catalyzes the transamination of N(2)-succinylornithine and alpha-ketoglutarate into N(2)-succinylglutamate semialdehyde and glutamate. Can also act as an acetylornithine aminotransferase.
  Evidence for the pathway: by sequence model
Step 4 of 5: N-succinylglutamate 5-semialdehyde dehydrogenase, gene astD (plu3108), UniProt Q7N2G9, EC 1.2.1.71
  N-succinyl-L-glutamate 5-semialdehyde + NAD(+) + H2O = N-succinyl-L-glutamate + NADH + 2 H(+) [RHEA:10812]
  Function: Catalyzes the NAD-dependent reduction of succinylglutamate semialdehyde into succinylglutamate.
  Evidence for the pathway: by sequence model
Step 5 of 5: Succinylglutamate desuccinylase, gene astE (plu3106), UniProt Q7N2H1, EC 3.5.1.96
  N-succinyl-L-glutamate + H2O = L-glutamate + succinate [RHEA:15169]
  Cofactors: Zn(2+)
  Function: Transforms N(2)-succinylglutamate into succinate and glutamate.
  Evidence for the pathway: by sequence model
